# long-chain fatty acid omega-monooxygenase
KEGG ortholog K15401
Symbol: CYP86A1
EC: 1.14.14.80

[Reactions catalysed]
  Fatty acid + Oxygen + [Reduced NADPH---hemoprotein reductase] <=> omega-Hydroxy fatty acid + [Oxidized NADPH---hemoprotein reductase] + H2O (R01348)
  (9Z)-Octadecenoic acid + [Reduced NADPH---hemoprotein reductase] + Oxygen <=> 18-Hydroxyoleate + [Oxidized NADPH---hemoprotein reductase] + H2O (R09452)

[Pathways]
  Fatty acid degradation (map00071)
  Cutin, suberine and wax biosynthesis (map00073)

[Functional classification]
  KEGG Orthology (KO) > Brite Hierarchies > Protein families: metabolism > Cytochrome P450
  Enzymes > 1. Oxidoreductases > 1.14  Acting on paired donors, with incorporation or reduction of molecular oxygen > 1.14.14  With reduced flavin or flavoprotein as one donor, and incorporation of one atom of oxygen into the other donor > 1.14.14.80  long-chain fatty acid omega-monooxygenase
  Cytochrome P450 > Cytochrome P450, plant type > CYP86 family

[Genes in model organisms]
  Arabidopsis thaliana (thale cress): CYP86A1
  Oryza sativa japonica (Japanese rice): 4324825

[References]
  Hofer R et al. The Arabidopsis cytochrome P450 CYP86A1 encodes a fatty acid omega-hydroxylase involved in suberin monomer biosynthesis. J Exp Bot 59:2347-60 (2008) doi:10.1093/jxb/ern101
  Benveniste I et al. CYP86A1 from Arabidopsis thaliana encodes a cytochrome P450-dependent fatty acid omega-hydroxylase. Biochem Biophys Res Commun 243:688-93 (1998) PMID:9500987
